Drug: Anileridine hydrochloride (USP)
KEGG drug D02942
Also called: Leritine (TN)

## Properties
- Formula: C22H28N2O2. 2HCl
- Exact mass: 424.1684
- Mol weight: 425.39

## Efficacy
- Analgesic (narcotic), Opioid receptor agonist

## Targets
- OPRM1

## Pathways of the targets
- Neuroactive ligand-receptor interaction (hsa04080)

## Class
- Neuropsychiatric agent
- DG02030  Anesthetics
- DG02027  General anesthetics
- DG02026  Opioid anesthetics
- Analgesic
- DG01984  Opioid analgesics

## Classification
- Anatomical Therapeutic Chemical (ATC) classification > N NERVOUS SYSTEM > N01 ANESTHETICS > N01A ANESTHETICS, GENERAL > N01AH Opioid anesthetics > N01AH05 Anileridine
- Drug groups > Neuropsychiatric agent > DG02030  Anesthetics > DG02027  General anesthetics > DG02026  Opioid anesthetics > DG00794  Anileridine
- Drug groups > Analgesic > DG01984  Opioid analgesics > DG00794  Anileridine
- Target-based classification of drugs > G Protein-coupled receptors > Rhodopsin family > Opioid > OPRM1

## Comment
- Phenylpiperidine derivative
- ATC code: N01AH05
- Chemical structure group: DG00794

## Cross-references
- CAS: 126-12-5
- PubChem: 17397099
- LigandBox: D02942
- J-GLOBAL: J281.179K
